Organism: Cupriavidus metallidurans (strain ATCC 43123 / DSM 2839 / NBRC 102507 / CH34) (Ralstonia metallidurans)

Member: Anhydro-N-acetylmuramic acid kinase, gene anmK (Rmet_0415), UniProt Q1LRC5, EC 2.7.1.170
  1,6-anhydro-N-acetyl-beta-muramate + ATP + H2O = N-acetyl-D-muramate 6-phosphate + ADP + H(+) [RHEA:24952]
  Function: Catalyzes the specific phosphorylation of 1,6-anhydro-N-acetylmuramic acid (anhMurNAc) with the simultaneous cleavage of the 1,6-anhydro ring, generating MurNAc-6-P. Is required for the utilization of anhMurNAc either imported from the medium or derived from its own cell wall murein, and thus plays a role in cell wall recycling.
  Evidence for the pathway: by sequence model

Pathway: peptidoglycan recycling (cell wall biogenesis) in Cupriavidus metallidurans (strain ATCC 43123 / DSM 2839 / NBRC 102507 / CH34) (Ralstonia metallidurans).
